S-adenosyl-L-methionine biosynthesis in Mesorhizobium japonicum (strain LMG 29417 / CECT 9101 / MAFF 303099) (Mesorhizobium loti (strain MAFF 303099))

Class: Amino-acid biosynthesis

Sub-pathway: S-adenosyl-L-methionine from L-methionine
Step 1 of 1: S-adenosylmethionine synthase, gene metK (mlr6115), UniProt Q98A80, EC 2.5.1.6
  L-methionine + ATP + H2O = S-adenosyl-L-methionine + phosphate + diphosphate [RHEA:21080]
  Cofactors: Mg(2+), K(+)
  Location: Cytoplasm
  Evidence for the pathway: by sequence model
